MNXR201915: reaction in the MetaNetX namespace

Reaction: 2 hydrogencarbonate (MNXM1094693) [side 1] + Co(2+) (MNXM90960) [side 1] = 2 hydrogencarbonate (MNXM1094693) [side 2] + Co(2+) (MNXM90960) [side 2]
Mass and charge balanced. Transport between compartments.
Compounds:
- hydrogencarbonate (MNXM1094693; chebi:17544), CHO3, charge -1, SMILES [H]OC(=O)[O-]
- Co(2+) (MNXM90960; chebi:48828), Co, charge 2, SMILES [Co+2]

The same reaction in each source database:
- Rhea 73491: Co(2+)(out) + 2 hydrogencarbonate(out) = Co(2+)(in) + 2 hydrogencarbonate(in)
